MNXR120557: reaction in the MetaNetX namespace

Reaction: a DdaD non-ribosomal peptide synthase (MNXM164454) + N-3-fumaramoyl-(S)-2,3-diaminopropanoyl-adenylate (MNXM164925) = an N-3-fumaramoyl-(S)-2,3-diaminopropanoyl-[DdaD non-ribosomal peptide synthase] (MNXM164542) + H(+) (MNXM1) + AMP (MNXM728294)
Mass and charge balanced.
EC numbers: 2.3.1

The same reaction in each source database:
- MetaCyc RXN-16987: N-3-fumaramoyl-(S)-2,3-diaminopropanoyl-adenylate + a DdaD non-ribosomal peptide synthase => an N-3-fumaramoyl-(S)-2,3-diaminopropanoyl-[DdaD non-ribosomal peptide synthase] + AMP + H+
